# DOCK
Organism: Homo sapiens
Source: UniProt family, family

Members (11):
DOCK1, DOCK10, DOCK11, DOCK2, DOCK3, DOCK4, DOCK5, DOCK6, DOCK7, DOCK8, DOCK9